iMM904: Other Amino Acid Metabolism
Organism: Saccharomyces cerevisiae S288C
13 reactions and 19 genes.

- N Acetylputrescine + H2O + O2 → Hydrogen peroxide + N4 Acetylaminobutanal + Ammonium in the cytosol. N acetylputrescine oxygen oxireductase  deaminating (EC 1.4.3.4), no gene assigned.
- H2O + N4 Acetylaminobutanal + NAD+ → 4 Acetamidobutanoate + 2 H+ + NADH in the cytosol. N4 AcetylaminobutanalNAD oxidoreductase (EC 1.2.1.3), no gene assigned.
- 4 Acetamidobutanoate + H2O → 4-Aminobutanoate + Acetate in the cytosol. 4 acetamidobutyrate deacetylase (EC 3.5.1.63), no gene assigned.
- 4-Aminobutanal + H2O + NAD+ → 4-Aminobutanoate + 2 H+ + NADH in the mitochondria. Aminobutyraldehyde dehydrogenase  mitochondrial (EC 1.2.1.19, 1.2.1.3, 1.2.1.-), encoded by ALD4 or ALD5.
- Glycylpeptide + Tetradecanoyl-CoA (n-C14:0CoA) → CoA + N Tetradecanoylglycylpeptide in the cytosol. Glycylpeptide N tetradecanoyltransferase (EC 2.3.1.97), encoded by NMT1.
- Alpha Aminopropiononitrile + 2 H2O → L-Alanine + Ammonium in the cytosol. Nitrilase (EC 3.5.5.1), encoded by NIT1 or NIT2 or NIT3.
- L-Alanine + Reduced glutathione → Cys Gly + 5 L Glutamyl L alanine in the cytosol. G glutamyltransferase (EC 2.3.2.2), encoded by ECM38.
- Gamma Amino gamma cyanobutanoate + 2 H2O → L-Glutamate + Ammonium in the cytosol. Nitrilase (EC 3.5.5.1), encoded by NIT1 or NIT3 or NIT2.
- ATP + L-Cysteine + L-Glutamate → ADP + Gamma-L-Glutamyl-L-cysteine + H+ + Phosphate in the cytosol. Gamma-glutamylcysteine synthetase (EC 6.3.2.2), encoded by GSH1.
- ATP + Gamma-L-Glutamyl-L-cysteine + Glycine → ADP + Reduced glutathione + H+ + Phosphate in the cytosol. Glutathione synthetase (EC 6.3.2.3), encoded by GSH2.
- 2 Reduced glutathione + Hydrogen peroxide ⇌ Oxidized glutathione + 2 H2O in the cytosol. Glutathione peridoxase (EC 1.11.1.9), encoded by GRX2 or GRX1 or GPX2 or HYR1 or GPX1.
- Oxidized glutathione + H+ + NADPH → 2 Reduced glutathione + NADP+ in the cytosol. Glutathione oxidoreductase (EC 1.8.1.7), encoded by (GLR1 and GRX2) or (GLR1 and GRX1) or (GLR1 and GRX3) or (GLR1 and GRX4).
- Acetyl-CoA + Peptide → Nalpha Acetylpeptide + CoA + H+ in the cytosol. Peptide alpha N acetyltransferase (EC 2.3.1.88), encoded by NAT1 or NAT2.

Genes: ALD4, ALD5, GLR1, GRX2, GRX1, GRX3, GRX4, GPX2, HYR1, GPX1, GSH2, ECM38, NMT1, GSH1, NIT1, NIT2, NIT3, NAT1, NAT2